One subsystem of Ankrah2021 - Genome scale metabolic model of Drosophila gut microbe Acetobacter tropicalis (BioModels MODEL2002040004), a genome-scale metabolic model of Acetobacter tropicalis: 1 reaction and 1 gene.

- ATP [cytoplasm] + H2O [cytoplasm] + KDO(2)-lipid IV(A) [cytoplasm] → ADP [cytoplasm] + H+ [cytoplasm] + KDO(2)-lipid IV(A) [periplasm] + Phosphate [cytoplasm]. KDO(2)-lipid IV A transport via ABC system (periplasm), encoded by AtDm6_0453.

Subsystem: Transport, Inner Membrane